(GlcA)2(GlcN)1(GlcNAc)1(LIdoA)1(S)4 (cpd21726) in ModelSEED biochemistry

KEGG G13034

Formed in:
- H2O <=> (GlcA)2(GlcN)1(GlcNAc)1(LIdoA)1(S)4 (rxn39867)
Consumed in:
- H2O + (GlcA)2(GlcN)1(GlcNAc)1(LIdoA)1(S)4 <=> Sulfate + (GlcA)2(GlcN)1(GlcNAc)1(LIdoA)1(S)3 (rxn39868)